# LexA regulon

Organism: Burkholderia glumae BGR1
Source: RegPrecise 3
Regulator type: Transcription factor
Regulation mode: repressor
Size: 14 genes in 8 operons
Method: comparative genomics reconstruction; positions are relative to the first gene's start codon

Regulated operons:
- PF04055. Site: TACTGTATAAATAAACAGTA at -67 (score 6.2). Genes: PF04055 (bglu_1g09000): DNA repair photolyase.
- PF10616-PF00589. Site: CACTGTATATTTGTACAGTA at -42 (score 6.3). Genes: PF10616 (bglu_2g00070): Protein of unknown function DUF2471; PF00589 (bglu_2g00060): Predicted integrase/recombinase.
- uvrA. Site: AGCTGTATGAATATACAGTA at -109 (score 5.8). Genes: uvrA (bglu_2g07270): Excinuclease ABC subunit A.
- lexA. Site: TACTGTATAAAAATACAGAT at 15 (score 5.8). Genes: lexA (bglu_1g18740): SOS-response repressor and protease LexA (EC 3.4.21.88).
- recA-recX. Site: CACTGTTTTTTTATACAGTG at -98 (score 6). Genes: recA (bglu_1g29970): Recombinase A; recX (bglu_1g29960): Regulatory protein RecX.
- BPSS1334. Site: CACTGTATTCATAAACAGTA at -31 (score 5.6). Genes: BPSS1334 (bglu_2g10090): Conserved hypothetical protein.
- imuA-imuB-dnaE2. Site: TACTGTATAAACATACAGTA at -32 (score 6.4). Genes: imuA (bglu_1g31560): Predicted RecA/RadA recombinase; imuB (bglu_1g31550): DNA polymerase-like protein PA0670; dnaE2 (bglu_1g31540): DNA polymerase III alpha subunit (EC 2.7.7.7).
- imuA-imuB-dnaE2. Site: GACTGTATATTTATACAGTA at -166 (score 6.1). Genes: imuA (bglu_4p0880): Predicted RecA/RadA recombinase; imuB (bglu_4p0890): DNA polymerase-like protein PA0670; dnaE2 (bglu_4p0900): DNA polymerase III alpha subunit (EC 2.7.7.7).

Biological process: SOS response
Effector: DNA damage
Regulator family: LexA
Regulator locus tag: bglu_1g18740
Regulog: LexA - Burkholderia
